RHEA:76363: N-acetyl-beta-D-glucosaminyl-(1->4)-1,6-anhydro-N-acetyl-beta-D-muramoyl-L-alanyl-gamma-D-glutamyl-meso-2,6-diaminopimeloyl-D-alanyl-D-alanine(out) + n H(+)(out) = N-acetyl-beta-D-glucosaminyl-(1->4)-1,6-anhydro-N-acetyl-beta-D-muramoyl-L-alanyl-gamma-D-glutamyl-meso-2,6-diaminopimeloyl-D-alanyl-D-alanine(in) + n H(+)(in)

Left side:
- N-acetyl-beta-D-glucosaminyl-(1->4)-1,6-anhydro-N-acetyl-beta-D-muramoyl-L-alanyl-gamma-D-glutamyl-meso-2,6-diaminopimeloyl-D-alanyl-D-alanine [GlcNAc-1,6-anhMurNAc-pentapeptide(2−)] (outside): CHEBI:195211; formula C40H62N8O21, charge -2; SMILES CC(=O)N[C@H]1[C@H](O[C@H]2[C@H](O[C@H](C)C(=O)N[C@@H](C)C(=O)N[C@H](CCC(=O)N[C@@H](CCC[C@@H]([NH3+])C(=O)[O-])C(=O)N[C@H](C)C(=O)N[C@H](C)C(=O)[O-])C(=O)[O-])[C@@H](NC(C)=O)[C@@H]3OC[C@H]2O3)O[C@H](CO)[C@@H](O)[C@@H]1O
- n x H(+) [hydron] (outside): CHEBI:15378; formula H, charge 1; SMILES [H+]
Right side:
- N-acetyl-beta-D-glucosaminyl-(1->4)-1,6-anhydro-N-acetyl-beta-D-muramoyl-L-alanyl-gamma-D-glutamyl-meso-2,6-diaminopimeloyl-D-alanyl-D-alanine [GlcNAc-1,6-anhMurNAc-pentapeptide(2−)] (inside): CHEBI:195211; formula C40H62N8O21, charge -2; SMILES CC(=O)N[C@H]1[C@H](O[C@H]2[C@H](O[C@H](C)C(=O)N[C@@H](C)C(=O)N[C@H](CCC(=O)N[C@@H](CCC[C@@H]([NH3+])C(=O)[O-])C(=O)N[C@H](C)C(=O)N[C@H](C)C(=O)[O-])C(=O)[O-])[C@@H](NC(C)=O)[C@@H]3OC[C@H]2O3)O[C@H](CO)[C@@H](O)[C@@H]1O
- n x H(+) [hydron] (inside): CHEBI:15378; formula H, charge 1; SMILES [H+]
Reaction SMILES (left to right): [H][C@@]1(O[C@H]2[C@H](O[C@H](C)C(=O)N[C@@H](C)C(=O)N[C@H](CCC(=O)N[C@@H](CCC[C@@H]([NH3+])C(=O)[O-])C(=O)N[C@H](C)C(=O)N[C@H](C)C(=O)[O-])C(=O)[O-])[C@@H](NC(C)=O)[C@@H]3OC[C@H]2O3)O[C@H](CO)[C@@H](O)[C@H](O)[C@H]1NC(C)=O.[H+].[H+].[H+].[H+].[H+]>>[H][C@@]1(O[C@H]2[C@H](O[C@H](C)C(=O)N[C@@H](C)C(=O)N[C@H](CCC(=O)N[C@@H](CCC[C@@H]([NH3+])C(=O)[O-])C(=O)N[C@H](C)C(=O)N[C@H](C)C(=O)[O-])C(=O)[O-])[C@@H](NC(C)=O)[C@@H]3OC[C@H]2O3)O[C@H](CO)[C@@H](O)[C@H](O)[C@H]1NC(C)=O.[H+].[H+].[H+].[H+].[H+]
Status: approved, transport across a membrane, chemically balanced.

Literature: PMID:12426329
